MT-ND5: pathway-derived functional interactions
Reactome functional interaction network. Organism: Homo sapiens.

MT-ND5 is acted on by [activation] COQ10A, COQ10B, DMAC1, DMAC2.
MT-ND5 is functionally linked, without direction, to [same complex, shared input] ACAD9, COA1, ECSIT, MT-ND1, MT-ND2, MT-ND3, MT-ND4, MT-ND6, NDUFA1, NDUFA10, NDUFA11, NDUFA12, NDUFA13, NDUFA2, NDUFA3, NDUFA5, NDUFA6, NDUFA7, NDUFA8, NDUFA9, NDUFAB1, NDUFAF1, NDUFAF2, NDUFAF3, NDUFAF4, NDUFAF5, NDUFAF6, NDUFAF7, NDUFB1, NDUFB10, NDUFB11, NDUFB2, NDUFB3, NDUFB4, NDUFB5, NDUFB6, NDUFB7, NDUFB8, NDUFB9, NDUFC1, NDUFC2, NDUFS1, NDUFS2, NDUFS3, NDUFS4, NDUFS5, NDUFS6, NDUFS7, NDUFS8, NDUFV1, NDUFV2, NDUFV3, TIMMDC1, TMEM126B, TMEM186, YME1L1.